Organism: Homo sapiens
EC: 2.4.1.41
Location: Golgi apparatus membrane; Single-pass type II membrane protein
General function: Involved in protein binding
Specific function: Catalyzes the initial reaction in O-linked oligosaccharide biosynthesis, the transfer of an N-acetyl-D-galactosamine residue to a serine or threonine residue on the protein receptor. Does not glycosylate apomucin or SDC3.
Domains: Glycos_transf_2 (PF00535), Ricin_B_lectin (PF00652)

## Reactions
UDP-N-acetyl-alpha-D-galactosamine + polypeptide = Uridine 5'-diphosphate + N-acetyl-alpha-D-galactosaminyl-polypeptide (experimental data)
UDP-N-acetyl-D-galactosamine + Protein serine = UDP+Tn antigen (experimental data; R05907)

## Pathways
Mucin type O-glycan biosynthesis (map00512); protein glycosylation

## Associated metabolites
Calcium; Manganese; Uridine diphosphate-N-acetylgalactosamine; Uridine 5'-diphosphate; Lactosamine; UDP-N-acetyl-alpha-D-galactosamine

## Gene Ontology
Biological process: O-glycan processing; post-translational protein modification
Cellular component: Golgi membrane; integral to membrane
Function: protein binding; binding
Molecular function: polypeptide N-acetylgalactosaminyltransferase activity

## References
PMID 15489334, PMID 12407114, PMID 10978536

Protein: Polypeptide N-acetylgalactosaminyltransferase 9 (gene GALNT9, UniProt Q9HCQ5, HMDBP05284, locus 12q24.33); also called GalNAc-T9, Polypeptide GalNAc transferase 9, Protein-UDP acetylgalactosaminyltransferase 9, UDP-GalNAc:polypeptide N-acetylgalactosaminyltransferase 9, pp-GaNTase 9